mouse-ccnd1-intestine
GO-CAM causal activity model. Organism: Mus musculus.
Gene products: Apc, Ccnd1, Ctnnb1, Muc2, Pparg

Activities in causal order:
1. biological process
   negatively regulates (-) step 2 (canonical Wnt signaling pathway) [author statement supported by traceable reference: PMID 15314168]; step 14 (cell population proliferation) [mutant phenotype: PMID 15314168]
   positively regulates (+) step 8 (cell differentiation) [mutant phenotype: PMID 15314168]

2. canonical Wnt signaling pathway
   is causally upstream of, positive effect (+) step 4 (Ccnd1 activity) [author statement supported by traceable reference: PMID 15314168]; step 3 (Ccnd1 activity) [author statement supported by traceable reference: PMID 15314168]
   positively regulates (+) step 12 (transcription by RNA polymerase II) [direct assay: PMID 15314168]

3. activity of Ccnd1 [genetic interaction: PMID 15314168]
   occurs in: nucleus [PMID 15314168]
   part of: positive regulation of cell population proliferation [PMID 15314168]

4. activity of Ccnd1 [genetic interaction: PMID 15314168]
   occurs in: nucleus [PMID 15314168]
   part of: regulation of transcription by RNA polymerase II [PMID 15314168]

5. activity of Ccnd1 [mutant phenotype: PMID 15314168]
   occurs in: nucleus [PMID 15314168]
   part of: biological_process [PMID 15314168]

6. regulation of transcription by RNA polymerase II
   negatively regulates (-) step 8 (cell differentiation) [mutant phenotype: PMID 15314168]; step 7 (transcription by RNA polymerase II) [mutant phenotype: PMID 15314168]

7. transcription by RNA polymerase II
   input: Muc2 [PMID 15314168]
   occurs in: goblet cell (part of large intestine epithelium) [PMID 15314168]

8. cell differentiation
   results in acquisition of features of: goblet cell (part of large intestine epithelium) [PMID 15314168]

9. activity of Apc [author statement supported by traceable reference: PMID 15314168]
   part of: biological_process [PMID 15314168]

10. activity of Ctnnb1 [direct assay: PMID 15314168]
   part of: canonical Wnt signaling pathway [PMID 15314168]

11. biological process
   negatively regulates (-) step 12 (transcription by RNA polymerase II) [mutant phenotype: PMID 15314168]

12. transcription by RNA polymerase II
   input: Pparg [PMID 15314168]

13. positive regulation of cell population proliferation
   positively regulates (+) step 14 (cell population proliferation) [mutant phenotype: PMID 15314168]

14. cell population proliferation
   acts on population of: epithelial cell (part of large intestine crypt of lieberkuhn) [PMID 15314168]